The Pore-forming Trialysin (Trialysin) Family (TC 1.C.86)

Transporter Classification Database family. Class 1: Channels/Pores; subclass 1.C: Pore-Forming Toxins (Proteins and Peptides). 1 transport systems.

1.C.86.1.1  Pore-forming Trialysin (Martins et al., 2008)InsectTrialysin of Triatoma infestans (Q8T0Z4)
Substrates: molecule
Protein: Q8T0Z4 - Trialysin - Triatoma infestans (Assassin bug) - 1 TMS - Cell outer membrane
PMIDs: 11751887